Relations of Homo sapiens SYPL2 in Comparative Toxicogenomics Database, through Pathway Commons
This database curates links between chemicals and genes. Its gene-to-gene pairs are inferred by rule, often only because both genes are linked to the same chemical, so the cited papers may not show a direct effect.

SYPL2 is affected by CGP 52608 [PMID 28238834]; N(alpha)-methyl-L-tryptophan [PMID 31054353]; N-methyl-4-phenylpyridinium [PMID 24810058]; Vincristine [PMID 23649840]; aflatoxin B1 [PMID 27153756]; aldehyde [PMID 25014914]; benzo[a]pyrene [PMID 27901495]; butanal [PMID 26079696]; cadmium atom [PMID 35301059]; dexamethasone [PMID 25047013]; doxorubicin [PMID 29803840]; formaldehyde [PMID 23649840]; paracetamol [PMID 22230336]; pentanal [PMID 26079696]; propanal [PMID 26079696]; sunitinib [PMID 31533062]; triclosan [PMID 30510588]; valproic acid [PMID 23179753].
SYPL2 is in a complex with RORA.